Text mining of the figure suggests these Homo sapiens genes: MAPK11, MAPK13, CFL2, DSTN, CFL1, CXCL8, NCAPG2, MAPK14, MAPK12, REL, RELA, RELB, NFKB2, NFKB1

Caption: Illustration of how SerB2 can be secreted within macrophage cytosol to disturb immune response and cause cytoskeletal remodeling (adapted from []). IL-8, Interleukin-8, an immune mediator; p38, mitogen-activated protein kinase p38, which regulates the expression of many cytokines.
Paper: Targeting the Serine Pathway: A Promising Approach against Tuberculosis? . Marie Haufroid, et al. Pharmaceuticals (Basel). 2019 Jun;12(2):66. PMC6630544, F10
Pathway figure: Illustration of how SerB2 can be secreted within macrophage cytosol to disturb immune response and cause cytoskeletal remodeling (adapted from [])
